mirlet7.7 (ZFIN:ZDB-MIRNAG-050103-16)
Organism: Danio rerio
Type: Gene Ontology causal activity model

Annotated activities:
- ZDB-MIRNAG-050103-16 has no recorded molecular function [no data found: GO_REF:0000015]
- ZDB-MIRNAG-050103-16 acts causally upstream of or within miRNA-mediated post-transcriptional gene silencing [sequence similarity: PMID 11081512]
Other statements:
- ZDB-MIRNAG-050103-16 has no recorded location [no data found: GO_REF:0000015]